MNXR203631: reaction in the MetaNetX namespace

Reaction: fuscoatroside + 2 oxidized [NADPH--hemoprotein reductase] + 2 H2O = 2 reduced [NADPH--hemoprotein reductase] + 3-O-(beta-D-glucopyranosyl)-2alpha-acetoxyisomotiol + 2 O2
Not balanced or not checked.
Compounds:
- fuscoatroside (MNXM105224; chebi:232480), C38H61O10, charge -1, SMILES CC(=O)O[C@@H]1C[C@]2(C)C3=C(CC[C@H]2C(C)(C)[C@H]1O[C@@H]1O[C@H](CO)[C@@H](O)[C@H](O)[C@H]1O)[C@@]1(C)CC[C@](C)([C@H](C)C(C)C)[C@@H](C(=O)[O-])[C@]1(C)CC3
- oxidized [NADPH--hemoprotein reductase] (MNXM1090406; rheaG:11965)
- H2O (WATER; mnx:WATER), H2O, charge 0, SMILES [H]O[H]
- reduced [NADPH--hemoprotein reductase] (MNXM1090405; rheaG:11964)
- 3-O-(beta-D-glucopyranosyl)-2alpha-acetoxyisomotiol (MNXM1412220; chebi:232477), C38H62O8, charge 0, SMILES CC(=O)O[C@@H]1C[C@]2(C)C3=C(CC[C@H]2C(C)(C)[C@H]1O[C@@H]1O[C@H](CO)[C@@H](O)[C@H](O)[C@H]1O)[C@@]1(C)CC[C@]2(C)[C@@H](C(C)C)CC[C@H]2[C@]1(C)CC3
- O2 (MNXM735438; chebi:15379), O2, charge 0, SMILES O=O

The same reaction in each source database:
- Rhea 82755: 3-O-(beta-D-glucopyranosyl)-2alpha-acetoxyisomotiol + 2 reduced [NADPH--hemoprotein reductase] + 2 O2 = fuscoatroside + 2 oxidized [NADPH--hemoprotein reductase] + 2 H2O + 3 H(+)
